Ketone Body Synthesis in Homo sapiens
Subsystem of Bordbar2011_TissueSpecific-Hepatocyte_MetabolicNetwork (BioModels MODEL1111070001), a genome-scale metabolic model of Homo sapiens. It holds 1 reaction and 3 genes.

- (R)-3-Hydroxybutanoate + NAD+ ⇌ Acetoacetate + H+ + NADH in the mitochondrion. (R)-3-Hydroxybutanoate:NAD+ oxidoreductase (EC 1.1.1.30), encoded by NM_203314.2 or NM_203315.2 or NM_004051.4.